Targeted Cancer Therapy Using Engineered Salmonella typhimurium
Targeted Cancer Therapy Using Engineered Salmonella typhimurium. Jin Hai Zheng, et al. Chonnam Med J. 2016 Sep;52(3):173-184. PMC5040766, FIG. 1

. Schematic depiction of Salmonellae-mediated cancer therapy. Attenuated S. typhimurium could be used as a delivery vector to achieve local expression of cargo molecules for cancer therapy. When bacteria are administrated to tumor-bearing animals, the bacterial components recognized by pattern recognition receptors (PRRs) or endogenous danger signals activate the inflammasome pathway, resulting in the secretion of proinflammatory cytokines and inducing cancer cell death. DAMPs: damage-associated molecular patterns, PAMPs: pathogen-associated molecular patterns, TLRs: toll-like receptors.

Candidate Homo sapiens genes, from OCR of the figure and alias matching: IL18, IL1B, NFKB1
